Caption: Schematic of coagulation factor and platelet signaling pathways affected by vWD, GT, and AET. Red ovals indicate the step in the pathway where each disease affects coagulation signaling. Grey arrows indicate thrombin positive feedback.
Paper: Genetics of equine bleeding disorders. Anna R. Dahlgren, et al. Equine Vet J. ;53(1):30-37. PMC7704864, F2
Pathway figure: Genetics of equine bleeding disorders
